The simplified synthetic pathway of ALA-induced PpIX
Fluorescence-Guided Resection of Malignant Glioma with 5-ALA. Sadahiro Kaneko, et al. Int J Biomed Imaging. 2016;2016:6135293. PMC4939363, F1

The simplified synthetic pathway of ALA-induced PpIX. ALA is an endogenous substance. It is incorporated into the mitochondria, repeatedly transported between the cytoplasm and the mitochondria, and finally used for heme synthesis. ALA is converted into porphobilinogen by the enzyme ALA dehydratase, and porphobilinogen is sequentially converted into hydroxymethylbilane, uroporphyrinogen III, coproporphyrinogen III, protoporphyrinogen IX, and finally PpIX by the enzyme protoporphyrinogen oxidase. The final product heme is synthesized from PpIX and iron (Fe) by the enzyme ferrochelatase (FeC). This biosynthetic pathway is considered to be the same in all organisms (PENTA: pentacarboxyl porphyrin, COPRO I or III: coproporphyrin I or III, and HARDERO: harderoporphyrin).
